Compound: N-(4-Chloro-3-methyl-5-isothiazolyl)-N-methyl-2-[p-[(alpha,alpha,alpha-trifluoro-p-tolyl)oxy]phenyl]acetamide
KEGG compound C10951
Also called: ITOPA

## Properties
* Formula: C20H16ClF3N2O2S
* Exact mass: 440.0573
* Mol weight: 440.8665

## Cross-references
* PubChem: 13134
* ChEBI: 7100
* NIKKAJI: J838.636F
